Organism: Homo sapiens
Source: miRTarBase
Content: experimentally tested microRNA to target interactions; genes are those of the organism named

Repressed targets with strong evidence (3):
- GNAI1 (G protein subunit alpha i1): Luciferase reporter assay, Western blot, Immunohistochemical (IHC) staining; PMID 23691483
- RBFOX2 (RNA binding fox-1 homolog 2): Luciferase reporter assay (site AACGGGCAACCAUUUUUU, AACGGGCAACCAUGAUUU); PMID 23418466
- TUSC3 (tumor suppressor candidate 3): Luciferase reporter assay, Western blotting, Microarray, qRT-PCR (site CAGCUUU); PMID 34733314

Weak evidence from CLASH, PMID 23622248 (1):
SLC38A1

Weak evidence from HITS-CLIP, PMID 19536157 (6):
EIF2B5 RPS6KA1 NQO2 SWAP70 PCMTD1 HSPA4L

Weak evidence from HITS-CLIP, PMID 23313552 (2):
SEC24A SRCAP

Weak evidence from HITS-CLIP, PMID 23706177 (1):
- ABCA2 (ATP binding cassette subfamily A member 2)

Weak evidence from HITS-CLIP, PMID 23824327 (10):
TMEM43, MAK16, ARL3, ORMDL2, FAM117B, TP73, VPS13D, TENT5B, VPS45, C2CD2

Weak evidence from HITS-CLIP, PMID 28735896 (1):
- THRB (thyroid hormone receptor beta)

Weak evidence from PAR-CLIP, HITS-CLIP, PMID 21572407 (1):
ULK1

Weak evidence from PAR-CLIP, PMID 20371350 (4):
ASB6, CRK, MRPS18B, TNRC6C

Weak evidence from PAR-CLIP, PMID 21572407 (10):
- AIMP1 (aminoacyl tRNA synthetase complex interacting multifunctional protein 1)
- ARF1 (ARF GTPase 1)
- FBXO28 (F-box protein 28)
- GTPBP2 (GTP binding protein 2)
- MAPK1IP1L (mitogen-activated protein kinase 1 interacting protein 1 like)
- RIMOC1 (RAB7A interacting MON1-CCZ1 complex subunit 1)
- SRSF7 (serine and arginine rich splicing factor 7)
- YIPF6 (Yip1 domain family member 6)
- YOD1 (YOD1 deubiquitinase)
- ZNF267 (zinc finger protein 267)

Weak evidence from PAR-CLIP, PMID 22012620 (5):
PNN, SF3A3, SHLD1, ZNF148, ZNF451

Weak evidence from PAR-CLIP, PMID 22100165 (6):
ACP3, ACTBL2, CKS1B, CREBRF, EIF2A, SYNM

Weak evidence from PAR-CLIP, PMID 22291592 (3):
- ITPRIPL2 (ITPRIP like 2)
- SLC25A12 (solute carrier family 25 member 12)
- TAL1 (TAL bHLH transcription factor 1, erythroid differentiation factor)

Weak evidence from PAR-CLIP, PMID 23446348 (6):
MTRNR2L6, KLHL15, FBXL13, TPD52, NPM3, SYNCRIP

Weak evidence from PAR-CLIP, PMID 23592263 (11):
- ARID5B (AT-rich interaction domain 5B)
- ARL10 (ARF like GTPase 10)
- BCL7B (BAF chromatin remodeling complex subunit BCL7B)
- GXYLT1 (glucoside xylosyltransferase 1)
- IGF2 (insulin like growth factor 2)
- MAX (MYC associated transcriptional regulator X)
- SEMA7A (semaphorin 7A (JohnMiltonHagen blood group))
- SLC38A2 (solute carrier family 38 member 2)
- TASOR2 (transcription activation suppressor family member 2)
- ZBTB33 (zinc finger and BTB domain containing 33)
- ZNF275 (zinc finger protein 275)

Weak evidence from PAR-CLIP, PMID 23708386 (1):
- CTRC (chymotrypsin C)

Weak evidence from PAR-CLIP, PMID 24398324 (1):
- DCTN5 (dynactin subunit 5)

Weak evidence from PAR-CLIP, PMID 26701625 (4):
ADD1 RBPJ PFN1 MCL1

Weak evidence from PAR-CLIP, PMID 27292025 (4):
ABHD12, MDK, MTRNR2L8, ZNF394

microRNA: hsa-miR-320d
